MNXR202991: reaction in the MetaNetX namespace

Reaction: D-glucuronate (MNXM1105765) + (4Z,15Z)-bilirubin IXalpha C12-beta-D-glucuronoside (MNXM1410626) + H(+) (MNXM1) = (4Z,15Z)-bilirubin IXalpha C8,C12-beta-D-bisglucuronoside (MNXM730381) + H2O (WATER)
Mass and charge balanced.

The same reaction in each source database:
- Rhea 79239: (4Z,15Z)-bilirubin IXalpha C8,C12-beta-D-bisglucuronoside + H2O = (4Z,15Z)-bilirubin IXalpha C12-beta-D-glucuronoside + D-glucuronate + H(+)
